Vecuronium Bromide
organism not stated, Comparative Toxicogenomics Database, MeSH D014673

Vecuronium Bromide results in decreased activity of protein:
- HTR3A (PMID 10648343)
